WBP1 (WW domain binding protein 1)
Signalling relations curated in SPIKE. Organism: Homo sapiens.

- Interacts with: WWP1 (IP) [PMID 16713569]; WWP2 (IP) [PMID 16713569]